Curated chemical-gene interactions, Comparative Toxicogenomics Database (part 16 of 21)
Organism: Rattus norvegicus

- [the compound results in increased abundance of Cadmium] which results in increased detection of oxidative stress, in Testis (PMID 32781062)
- [[the compound results in increased abundance of Cadmium] which results in increased detection of oxidative stress] which results in decreased abundance of Glutathione, in Serum (PMID 29527696, 38712533)
- [[the compound results in increased abundance of Cadmium] which results in increased detection of oxidative stress] which results in decreased abundance of Glutathione, in Testis (PMID 32781062)
- [[the compound results in increased abundance of Cadmium] which results in increased detection of oxidative stress] which results in decreased abundance of Glutathione, in Lung (PMID 37819390)
- [[the compound results in increased abundance of Cadmium] which results in increased detection of oxidative stress] which results in decreased superoxide dismutase activity, in Testis (PMID 32781062)
- [[the compound results in increased abundance of Cadmium] which results in increased detection of oxidative stress] which results in increased abundance of 8-Hydroxy-2'-Deoxyguanosine, in Kidney (PMID 35384154)
- [[the compound results in increased abundance of Cadmium] which results in increased detection of oxidative stress] which results in increased abundance of Lipid Peroxides, in Kidney (PMID 35384154)
- [[the compound results in increased abundance of Cadmium] which results in increased detection of oxidative stress] which results in increased abundance of Malondialdehyde, in Kidney (PMID 35384154)
- [[the compound results in increased abundance of Cadmium] which results in increased detection of oxidative stress] which results in increased abundance of Malondialdehyde, in Lung (PMID 37819390)
- [[the compound results in increased abundance of Cadmium] which results in increased detection of oxidative stress] which results in increased abundance of Malondialdehyde, in Erythrocytes, Membranes (PMID 26089033)
- [[the compound results in increased abundance of Cadmium] which results in increased detection of oxidative stress] which results in increased abundance of Malondialdehyde, in Testis (PMID 32781062)
- [[the compound results in increased abundance of Cadmium] which results in increased detection of oxidative stress] which results in increased abundance of Malondialdehyde, in Serum (PMID 29527696)
- [[the compound results in increased abundance of Cadmium] which results in increased detection of oxidative stress] which results in increased abundance of Nitric Oxide, in Erythrocytes, Membranes (PMID 26089033)
- [[the compound results in increased abundance of Cadmium] which results in increased detection of oxidative stress] which results in increased abundance of Nitric Oxide, in Serum (PMID 29527696)
- [[the compound results in increased abundance of Cadmium] which results in increased detection of oxidative stress] which results in increased abundance of Reactive Oxygen Species, in Lung (PMID 37819390)
- [[the compound results in increased abundance of Cadmium] which results in increased detection of oxidative stress] which results in increased abundance of Superoxides, in PC12 Cells, Mitochondria (PMID 36527706)
- [[the compound results in increased abundance of Cadmium] which results in increased detection of oxidative stress] which results in increased abundance of Superoxides, in Fetus, Cerebral Cortex, Neurons, Cells, Cultured, Mitochondria (PMID 36527706)
- [[the compound results in increased abundance of Cadmium] which results in increased detection of oxidative stress] which results in increased abundance of Thiobarbituric Acid Reactive Substances, in Serum (PMID 38712533)
- [[the compound results in increased abundance of Cadmium] which results in increased detection of oxidative stress] which results in increased DNA catabolic process, in Kidney (PMID 35384154)
- [[[the compound results in increased abundance of Cadmium] which results in increased detection of oxidative stress] which results in increased DNA catabolic process] which results in increased abundance of 8-Hydroxy-2'-Deoxyguanosine, in Kidney (PMID 35384154)
- [[the compound results in increased abundance of Cadmium] which results in increased detection of oxidative stress] which results in increased expression of CYBB mRNA, in Lung (PMID 37819390)
- [[the compound results in increased abundance of Cadmium] which results in increased detection of oxidative stress] which results in increased protein oxidation, in Kidney (PMID 35384154)
- [[the compound results in increased abundance of Cadmium] which results in increased detection of oxidative stress] which results in increased protein oxidation, in Erythrocytes, Membranes (PMID 26089033)
- the compound results in increased detection of oxidative stress, in Liver (PMID 23961183)
- the compound results in increased detection of oxidative stress, in Brain (PMID 23349044, 30973085)
- the compound results in increased detection of oxidative stress, in Cerebral Cortex (PMID 32392679)
- [the compound results in increased detection of oxidative stress] which results in increased abundance of Malondialdehyde, in Cerebral Cortex (PMID 32392679)
- [the compound results in increased detection of oxidative stress] which results in increased abundance of Nitric Oxide, in Cerebral Cortex (PMID 32392679)
- galangin inhibits the reaction [[[the compound results in increased abundance of Cadmium] which results in increased detection of oxidative stress] which results in increased abundance of 8-Hydroxy-2'-Deoxyguanosine], in Kidney (PMID 35384154)
- galangin inhibits the reaction [[[the compound results in increased abundance of Cadmium] which results in increased detection of oxidative stress] which results in increased abundance of Lipid Peroxides], in Kidney (PMID 35384154)
- galangin inhibits the reaction [[[the compound results in increased abundance of Cadmium] which results in increased detection of oxidative stress] which results in increased abundance of Malondialdehyde], in Kidney (PMID 35384154)
- galangin inhibits the reaction [[[[the compound results in increased abundance of Cadmium] which results in increased detection of oxidative stress] which results in increased DNA catabolic process] which results in increased abundance of 8-Hydroxy-2'-Deoxyguanosine], in Kidney (PMID 35384154)
- galangin inhibits the reaction [[[the compound results in increased abundance of Cadmium] which results in increased detection of oxidative stress] which results in increased protein oxidation], in Kidney (PMID 35384154)
- gamma-glutamylcysteine inhibits the reaction [[[the compound results in increased abundance of Cadmium] which affects detection of oxidative stress] which results in increased abundance of Malondialdehyde], in PC12 Cells (PMID 34767868)
- Grape Seed Proanthocyanidins inhibits the reaction [[[the compound results in increased abundance of Cadmium] which results in increased detection of oxidative stress] which results in increased abundance of Malondialdehyde], in Erythrocytes, Membranes (PMID 26089033)
- Grape Seed Proanthocyanidins inhibits the reaction [[[the compound results in increased abundance of Cadmium] which results in increased detection of oxidative stress] which results in increased abundance of Nitric Oxide], in Erythrocytes, Membranes (PMID 26089033)
- Grape Seed Proanthocyanidins inhibits the reaction [[[the compound results in increased abundance of Cadmium] which results in increased detection of oxidative stress] which results in increased protein oxidation], in Erythrocytes, Membranes (PMID 26089033)
- [lead acetate co-treated with the compound] results in increased detection of oxidative stress, in Liver (PMID 24184865)
- [lead acetate co-treated with the compound] results in increased detection of oxidative stress, in Kidney (PMID 24184865)
- [lead chloride co-treated with the compound co-treated with Mercuric Chloride co-treated with sodium arsenite] results in increased detection of oxidative stress, in Cerebral Cortex (PMID 36646412)
- [lead chloride co-treated with the compound co-treated with Mercuric Chloride co-treated with sodium arsenite] results in increased detection of oxidative stress, in Cerebellum (PMID 36646412)
- [[lead chloride co-treated with the compound co-treated with Mercuric Chloride co-treated with sodium arsenite] results in increased detection of oxidative stress] which results in increased abundance of Malondialdehyde, in Cerebral Cortex (PMID 36646412)
- [[lead chloride co-treated with the compound co-treated with Mercuric Chloride co-treated with sodium arsenite] results in increased detection of oxidative stress] which results in increased abundance of Malondialdehyde, in Cerebellum (PMID 36646412)
- [[lead chloride co-treated with the compound co-treated with Mercuric Chloride co-treated with sodium arsenite] results in increased detection of oxidative stress] which results in increased abundance of Nitric Oxide, in Cerebral Cortex (PMID 36646412)
- [[lead chloride co-treated with the compound co-treated with Mercuric Chloride co-treated with sodium arsenite] results in increased detection of oxidative stress] which results in increased abundance of Nitric Oxide, in Cerebellum (PMID 36646412)
- Plant Extracts inhibits the reaction [the compound results in increased detection of oxidative stress], in Liver (PMID 23961183)
- protocatechuic acid inhibits the reaction [[the compound results in increased detection of oxidative stress] which results in increased abundance of Malondialdehyde], in Cerebral Cortex (PMID 32392679)
- protocatechuic acid inhibits the reaction [[the compound results in increased detection of oxidative stress] which results in increased abundance of Nitric Oxide], in Cerebral Cortex (PMID 32392679)
- puerarin inhibits the reaction [[[the compound results in increased abundance of Cadmium] which results in increased detection of oxidative stress] which results in increased abundance of Superoxides], in PC12 Cells, Mitochondria (PMID 36527706)
- puerarin inhibits the reaction [[[the compound results in increased abundance of Cadmium] which results in increased detection of oxidative stress] which results in increased abundance of Superoxides], in Fetus, Cerebral Cortex, Neurons, Cells, Cultured, Mitochondria (PMID 36527706)
- royal jelly inhibits the reaction [[[the compound results in increased abundance of Cadmium] which results in increased detection of oxidative stress] which results in decreased abundance of Glutathione], in Serum (PMID 29527696)
- royal jelly inhibits the reaction [[[the compound results in increased abundance of Cadmium] which results in increased detection of oxidative stress] which results in increased abundance of Malondialdehyde], in Serum (PMID 29527696)
- royal jelly inhibits the reaction [[[the compound results in increased abundance of Cadmium] which results in increased detection of oxidative stress] which results in increased abundance of Nitric Oxide], in Serum (PMID 29527696)
- Sodium Selenite inhibits the reaction [[[lead chloride co-treated with the compound co-treated with Mercuric Chloride co-treated with sodium arsenite] results in increased detection of oxidative stress] which results in increased abundance of Malondialdehyde], in Cerebral Cortex (PMID 36646412)
- Sodium Selenite inhibits the reaction [[[lead chloride co-treated with the compound co-treated with Mercuric Chloride co-treated with sodium arsenite] results in increased detection of oxidative stress] which results in increased abundance of Nitric Oxide], in Cerebellum (PMID 36646412)
- SRT1720 inhibits the reaction [[[the compound results in increased abundance of Cadmium] which results in increased detection of oxidative stress] which results in increased abundance of Superoxides], in PC12 Cells, Mitochondria (PMID 36527706)
- SRT1720 inhibits the reaction [[[the compound results in increased abundance of Cadmium] which results in increased detection of oxidative stress] which results in increased abundance of Superoxides], in Fetus, Cerebral Cortex, Neurons, Cells, Cultured, Mitochondria (PMID 36527706)
- wogonin inhibits the reaction [[[the compound results in increased abundance of Cadmium] which results in increased detection of oxidative stress] which results in decreased abundance of Glutathione], in Testis (PMID 32781062)
- wogonin inhibits the reaction [[[the compound results in increased abundance of Cadmium] which results in increased detection of oxidative stress] which results in decreased superoxide dismutase activity], in Testis (PMID 32781062)
- wogonin inhibits the reaction [[[the compound results in increased abundance of Cadmium] which results in increased detection of oxidative stress] which results in increased abundance of Malondialdehyde], in Testis (PMID 32781062)
- [zinc chloride co-treated with Sodium Selenite] inhibits the reaction [[[lead chloride co-treated with the compound co-treated with Mercuric Chloride co-treated with sodium arsenite] results in increased detection of oxidative stress] which results in increased abundance of Malondialdehyde], in Cerebral Cortex (PMID 36646412)
- [zinc chloride co-treated with Sodium Selenite] inhibits the reaction [[[lead chloride co-treated with the compound co-treated with Mercuric Chloride co-treated with sodium arsenite] results in increased detection of oxidative stress] which results in increased abundance of Nitric Oxide], in Cerebral Cortex (PMID 36646412)
- [zinc chloride co-treated with Sodium Selenite] inhibits the reaction [[[lead chloride co-treated with the compound co-treated with Mercuric Chloride co-treated with sodium arsenite] results in increased detection of oxidative stress] which results in increased abundance of Nitric Oxide], in Cerebellum (PMID 36646412)
- zinc chloride inhibits the reaction [[[lead chloride co-treated with the compound co-treated with Mercuric Chloride co-treated with sodium arsenite] results in increased detection of oxidative stress] which results in increased abundance of Malondialdehyde], in Cerebellum (PMID 36646412)
- [the compound results in decreased activity of HIF1A protein] which results in decreased DNA binding, in Embryo, Mammalian, Kidney (PMID 30177602)
- [the compound results in increased abundance of Cadmium] which results in increased DNA catabolic process, in Kidney (PMID 35384154)
- [[the compound results in increased abundance of Cadmium] which results in increased DNA catabolic process] which results in increased abundance of 8-Hydroxy-2'-Deoxyguanosine, in Kidney (PMID 35384154)
- galangin inhibits the reaction [[[the compound results in increased abundance of Cadmium] which results in increased DNA catabolic process] which results in increased abundance of 8-Hydroxy-2'-Deoxyguanosine], in Kidney (PMID 35384154)
- [the compound results in increased abundance of Cadmium] which affects DNA catabolic process, endonucleolytic, in Lymphocytes (PMID 26089033)
- Grape Seed Proanthocyanidins inhibits the reaction [[the compound results in increased abundance of Cadmium] which affects DNA catabolic process, endonucleolytic], in Lymphocytes (PMID 26089033)
- [the compound results in increased abundance of Cadmium] which affects DNA methylation, in Granulosa Cells (PMID 39119833)
- the compound results in decreased drinking behavior (PMID 32738273)
- the compound affects entrainment of circadian clock (PMID 23349044)
- the compound results in decreased epithelial cell development, in Leydig Cells (PMID 29214744)
- acetovanillone inhibits the reaction [the compound results in decreased erythrocyte homeostasis], in Blood (PMID 37002251)
- the compound results in decreased erythrocyte homeostasis, in Blood (PMID 37002251)
- 3,3',4,5'-tetrahydroxystilbene inhibits the reaction [the compound results in decreased estradiol 17-beta-dehydrogenase activity], in Testis (PMID 31496657)
- the compound results in decreased estradiol 17-beta-dehydrogenase activity, in Testis (PMID 31496657)
- the compound affects estrogen metabolic process, in Serum (PMID 33453195)
- the compound affects estrogen metabolic process, in Ovary, Cell Line, Tumor (PMID 32497815)
- [the compound affects estrogen metabolic process] which results in decreased abundance of Estradiol, in Serum (PMID 33453195)
- [the compound affects estrogen metabolic process] which results in decreased abundance of Estradiol, in Ovary, Cell Line, Tumor (PMID 32497815)
- MIR10B affects the reaction [[the compound affects estrogen metabolic process] which results in decreased abundance of Estradiol], in Ovary, Cell Line, Tumor (PMID 32497815)
- MIR27A affects the reaction [[the compound affects estrogen metabolic process] which results in decreased abundance of Estradiol], in Ovary, Cell Line, Tumor (PMID 32497815)
- [[the compound results in increased abundance of Cadmium] which affects ovulation cycle process] which results in decreased estrus, in Vagina (PMID 33280922)
- [the compound results in increased abundance of Cadmium] which affects exploration behavior (PMID 35489423)
- [the compound results in increased abundance of Cadmium] which results in decreased fat cell proliferation, in Body Regions (PMID 38712533)
- [the compound results in increased abundance of Cadmium] which results in decreased feeding behavior (PMID 31390532)
- Chlorogenic Acid inhibits the reaction [[the compound results in increased abundance of Cadmium] which results in decreased feeding behavior] (PMID 31390532)
- [the compound results in increased abundance of Cadmium] which affects female gonad development, in Ovary (PMID 33280922)
- [[the compound results in increased abundance of Cadmium] which affects female gonad development] which results in increased activity of MPO protein, in Ovary (PMID 33280922)
- [[the compound results in increased abundance of Cadmium] which affects female gonad development] which results in increased activity of NAGLU protein, in Ovary (PMID 33280922)
- [the compound results in increased abundance of Cadmium] which results in increased ferroptosis, in PC12 Cells (PMID 34558789)
- MIR34A mRNA affects the reaction [[the compound results in increased abundance of Cadmium] which results in increased ferroptosis], in PC12 Cells (PMID 34558789)
- the compound affects gluconeogenesis, in Serum (PMID 33453195)
- [the compound affects gluconeogenesis] which results in increased abundance of Glucose, in Serum (PMID 33453195)
- Ascorbic Acid inhibits the reaction [the compound results in increased glucose-6-phosphatase activity], in Blood, Serum (PMID 38284084)
- the compound results in increased glucose-6-phosphatase activity, in Blood, Serum (PMID 38284084)
- Metformin inhibits the reaction [the compound results in increased glucose-6-phosphatase activity], in Blood, Serum (PMID 38284084)
- taxifolin inhibits the reaction [the compound results in increased glucose-6-phosphatase activity], in Blood, Serum (PMID 38284084)
- Ascorbic Acid inhibits the reaction [the compound results in decreased glucose-6-phosphate dehydrogenase activity], in Blood, Serum (PMID 38284084)
- the compound results in decreased glucose-6-phosphate dehydrogenase activity, in Blood, Serum (PMID 38284084)
- Metformin inhibits the reaction [the compound results in decreased glucose-6-phosphate dehydrogenase activity], in Blood, Serum (PMID 38284084)
- taxifolin inhibits the reaction [the compound results in decreased glucose-6-phosphate dehydrogenase activity], in Blood, Serum (PMID 38284084)
- Ascorbic Acid inhibits the reaction [the compound affects glucose homeostasis], in Blood, Serum (PMID 38284084)
- the compound affects glucose homeostasis, in Blood, Serum (PMID 38284084)
- Metformin inhibits the reaction [the compound affects glucose homeostasis], in Blood, Serum (PMID 38284084)
- taxifolin inhibits the reaction [the compound affects glucose homeostasis], in Blood, Serum (PMID 38284084)
- [the compound results in increased abundance of Cadmium] which affects glucose metabolic process, in Serum (PMID 33280922)
- [[the compound results in increased abundance of Cadmium] which affects glucose metabolic process] which results in increased abundance of Glucose, in Serum (PMID 33280922)
- [the compound results in increased abundance of Cadmium] which results in decreased glutamate-cysteine ligase activity, in Kidney (PMID 35384154)
- galangin inhibits the reaction [[the compound results in increased abundance of Cadmium] which results in decreased glutamate-cysteine ligase activity], in Kidney (PMID 35384154)
- 2-(4-morpholinyl)-8-phenyl-4H-1-benzopyran-4-one inhibits the reaction [Resveratrol inhibits the reaction [[the compound affects glutathione biosynthetic process] which results in decreased abundance of Glutathione]], in Hippocampus, Neurons, Cells, Cultured (PMID 31433112)
- 6-chloro-2,3,4,9-tetrahydro-1H-carbazole-1-carboxamide inhibits the reaction [Resveratrol inhibits the reaction [[the compound affects glutathione biosynthetic process] which results in decreased abundance of Glutathione]], in Hippocampus, Neurons, Cells, Cultured (PMID 31433112)
- Acetylcysteine affects the reaction [the compound affects glutathione biosynthetic process], in Lung, Epithelial Cells, Cell Line (PMID 9152014)
- Betaine inhibits the reaction [the compound results in decreased glutathione biosynthetic process], in Kidney (PMID 24632105)
- Buthionine Sulfoximine affects the reaction [the compound affects glutathione biosynthetic process], in Lung, Epithelial Cells, Cell Line (PMID 9152014)
- the compound affects glutathione biosynthetic process, in Lung, Epithelial Cells, Cell Line (PMID 9152014)
- the compound affects glutathione biosynthetic process, in Hippocampus (PMID 31433112)
- the compound affects glutathione biosynthetic process, in Hippocampus, Neurons, Cells, Cultured (PMID 31433112)
- [the compound affects glutathione biosynthetic process] which results in decreased abundance of Glutathione, in Hippocampus (PMID 31433112)
- [the compound affects glutathione biosynthetic process] which results in decreased abundance of Glutathione, in Hippocampus, Neurons, Cells, Cultured (PMID 31433112)
- [the compound affects glutathione biosynthetic process] which results in increased abundance of Glutathione Disulfide, in Hippocampus (PMID 31433112)
- the compound results in decreased glutathione biosynthetic process, in Spleen (PMID 25446329)
- the compound results in decreased glutathione biosynthetic process, in Kidney (PMID 21284339, 24632105, 25265456)
- the compound results in decreased glutathione biosynthetic process, in Liver (PMID 23717155, 25022247, 25265456)
- the compound results in decreased glutathione biosynthetic process, in Serum (PMID 24954678)
- the compound results in decreased glutathione biosynthetic process, in PC12 Cells (PMID 28390674)
- [the compound results in increased abundance of Cadmium] which affects glutathione biosynthetic process, in Kidney (PMID 31639282)
- [the compound results in increased abundance of Cadmium] which affects glutathione biosynthetic process, in Liver (PMID 31639282)
- [[the compound results in increased abundance of Cadmium] which affects glutathione biosynthetic process] which results in decreased abundance of Glutathione, in Kidney (PMID 31639282)
- [[the compound results in increased abundance of Cadmium] which affects glutathione biosynthetic process] which results in decreased abundance of Glutathione, in Liver (PMID 31639282)
- dorsomorphin inhibits the reaction [Resveratrol inhibits the reaction [[the compound affects glutathione biosynthetic process] which results in decreased abundance of Glutathione]], in Hippocampus, Neurons, Cells, Cultured (PMID 31433112)
- Fatty Acids, Omega-3 inhibits the reaction [[[[nickel chloride results in increased abundance of Nickel] co-treated with [the compound results in increased abundance of Cadmium]] affects glutathione biosynthetic process] which results in decreased abundance of Glutathione], in Kidney (PMID 31639282)
- Fatty Acids, Omega-3 inhibits the reaction [[[[nickel chloride results in increased abundance of Nickel] co-treated with [the compound results in increased abundance of Cadmium]] affects glutathione biosynthetic process] which results in decreased abundance of Glutathione], in Liver (PMID 31639282)
- [lead acetate co-treated with the compound] results in decreased glutathione biosynthetic process, in Kidney (PMID 24184865)
- [lead acetate co-treated with the compound] results in decreased glutathione biosynthetic process, in Liver (PMID 24184865)
- [[nickel chloride results in increased abundance of Nickel] co-treated with [the compound results in increased abundance of Cadmium]] affects glutathione biosynthetic process, in Kidney (PMID 31639282)
- [[nickel chloride results in increased abundance of Nickel] co-treated with [the compound results in increased abundance of Cadmium]] affects glutathione biosynthetic process, in Liver (PMID 31639282)
- [[[nickel chloride results in increased abundance of Nickel] co-treated with [the compound results in increased abundance of Cadmium]] affects glutathione biosynthetic process] which results in decreased abundance of Glutathione, in Kidney (PMID 31639282)
- [[[nickel chloride results in increased abundance of Nickel] co-treated with [the compound results in increased abundance of Cadmium]] affects glutathione biosynthetic process] which results in decreased abundance of Glutathione, in Liver (PMID 31639282)
- Plant Extracts inhibits the reaction [the compound results in decreased glutathione biosynthetic process], in Liver (PMID 23717155, 25022247, 25265456)
- Plant Extracts inhibits the reaction [the compound results in decreased glutathione biosynthetic process], in Kidney (PMID 25265456)
- Quercetin inhibits the reaction [the compound results in decreased glutathione biosynthetic process], in Kidney (PMID 21284339)
- Resveratrol inhibits the reaction [[the compound affects glutathione biosynthetic process] which results in decreased abundance of Glutathione], in Hippocampus (PMID 31433112)
- Resveratrol inhibits the reaction [[the compound affects glutathione biosynthetic process] which results in decreased abundance of Glutathione], in Hippocampus, Neurons, Cells, Cultured (PMID 31433112)
- Resveratrol inhibits the reaction [[the compound affects glutathione biosynthetic process] which results in increased abundance of Glutathione Disulfide], in Hippocampus (PMID 31433112)
- Sodium Selenite inhibits the reaction [the compound results in decreased glutathione biosynthetic process], in Serum (PMID 24954678)
- [Vitamin E co-treated with Ascorbic Acid co-treated with Quercetin] inhibits the reaction [the compound results in decreased glutathione biosynthetic process], in Kidney (PMID 21284339)
- zinc chloride affects the reaction [the compound results in decreased glutathione biosynthetic process], in PC12 Cells (PMID 28390674)
- the compound results in decreased glutathione derivative biosynthetic process, in Testis (PMID 30606898)
- Acetylcysteine inhibits the reaction [[[the compound results in increased abundance of Cadmium] which affects glutathione metabolic process] which results in decreased abundance of Glutathione], in PC12 Cells (PMID 34767868)
- the compound affects glutathione metabolic process, in Blood (PMID 29286200)
- the compound affects glutathione metabolic process, in Cerebral Cortex (PMID 32392679)
- the compound affects glutathione metabolic process, in Hippocampus (PMID 34405727)
- the compound affects glutathione metabolic process, in Brain (PMID 30973085)
- [the compound affects glutathione metabolic process] which results in decreased abundance of Glutathione, in Blood (PMID 29286200)
- [the compound affects glutathione metabolic process] which results in decreased abundance of Glutathione, in Cerebral Cortex (PMID 32392679)
- [the compound affects glutathione metabolic process] which results in decreased abundance of Glutathione, in Hippocampus (PMID 34405727)
- [the compound affects glutathione metabolic process] which results in decreased abundance of Glutathione, in Brain (PMID 30973085)
- [the compound affects glutathione metabolic process] which results in increased abundance of Glutathione Disulfide, in Brain (PMID 30973085)
- the compound affects the reaction [[COL2A1 protein affects glutathione metabolic process] which results in decreased abundance of Glutathione], in Knee (PMID 26070417)
- [the compound results in increased abundance of Cadmium] which affects glutathione metabolic process, in PC12 Cells (PMID 34767868)
- [the compound results in increased abundance of Cadmium] which affects glutathione metabolic process, in Kidney (PMID 35384154)
- [the compound results in increased abundance of Cadmium] which affects glutathione metabolic process, in Liver (PMID 36718047)
- [the compound results in increased abundance of Cadmium] which affects glutathione metabolic process, in Plasma (PMID 26089033)
- [the compound results in increased abundance of Cadmium] which affects glutathione metabolic process, in Erythrocytes, Membranes (PMID 26089033)
- [[the compound results in increased abundance of Cadmium] which affects glutathione metabolic process] which results in decreased abundance of Glutathione, in PC12 Cells (PMID 34767868)
- [[the compound results in increased abundance of Cadmium] which affects glutathione metabolic process] which results in decreased abundance of Glutathione, in Kidney (PMID 35384154)
- [[the compound results in increased abundance of Cadmium] which affects glutathione metabolic process] which results in decreased abundance of Glutathione, in Liver (PMID 36718047)
- [[the compound results in increased abundance of Cadmium] which affects glutathione metabolic process] which results in decreased abundance of Glutathione, in Plasma (PMID 26089033)

Compound: Cadmium Chloride (MeSH D019256)
